Data on one enzyme class from the literature (BRENDA) (part 4 of 7)
Reaction: ATP + L-tyrosine + tRNATyr = AMP + diphosphate + L-tyrosyl-tRNATyr
Variants in Geobacillus stearothermophilus: kinetic properties ATP-diphosphate exchange reacion of engineered mutants [Wells 1991]; C35G (crystal structure of mutants Cys to Gly35 and Tyr to Phe34) [Fothergill 1991]; T34F (crystal structure of mutants Cys to Gly35 and Tyr to Phe34) [Fothergill 1991]; altered specificity for amino acid [De Prat 1993]; I52L (unaltered enzyme activity in the diphosphate exchange reaction, decreased kinetic stability at 68.5°C compared to the wild-type, compensates mutation L105V partially, destabilized association between subunits) [Park 1998]; L105V (unaltered enzyme activity in the diphosphate exchange reaction, decreased kinetic stability at 68.5°C compared to the wild-type, destabilization of the monomeric intermediate of unfolding, mutation can be partially compensated by mutation I52L) [Park 1998]; M55L (increase in kinetic stability at 68.5°C compared to the wild-type, mutation is not coupled to others in its effects, slightly increased kinetic stability at 68.5°C) [Park 1998]; effects of coupling of mutations on thermal stability [Park 1998]; T51P (increased enzyme activity in the diphosphate exchange reaction, decreased kinetic stability at 68.5°C compared to the wild-type, slightly destalized mutant) [Park 1998]; K233A (mutant shows a reduced affinity for ATP) [Austin 2002b]; T234A (decrease of the forward rate constant by 540fold, 3fold increase in affinity of the enzyme for ATP) [Austin 2002b]; D194A (site-directed mutagenesis, mutation does not affect the initial binding of the tRNATyr substrate, it does not destabilize the transition state complex for the second reaction step) [Xin 2000]; D78A (site-directed mutagenesis, mutation does not affect the initial binding of the tRNATyr substrate, it does not destabilize the transition state complex for the second reaction step) [Xin 2000]; Q173A (site-directed mutagenesis, mutation does not affect the initial binding of the tRNATyr substrate, it destabilizes the transition state complex for the second reaction step) [Xin 2000]; Q195A (site-directed mutagenesis, mutation does not affect the initial binding of the tRNATyr substrate, it does not destabilize the transition state complex for the second reaction step) [Xin 2000]; Y169A (site-directed mutagenesis, mutation does not affect the initial binding of the tRNATyr substrate, it does not destabilize the transition state complex for the second reaction step) [Xin 2000]; T51A (the mutant demonstrates an increase in activity) [Brown 2011]
Variants in Geobacillus stearothermophilus: T51G (the mutant demonstrates an increase in activity) [Brown 2011]; T51P (the mutant demonstrates a 25fold increase in activity compared to the wild type enzyme) [Brown 2011]; T51S (the mutant demonstrates an increase in activity) [Brown 2011]
Subunits in Geobacillus stearothermophilus: dimer (binding of substrates alters the structure of the subunits) [Ward 1988a]; dimer binding of substrates alters the structure of the subunits [Ward 1988b]; dimer (2 * 40000-45000, identical, sequence of tryptic peptides, SDS-PAGE) [Koch 1974]
Molecular weight in Geobacillus stearothermophilus: 95000 Da (gel filtration) [Koch 1974]
pH optimum in Geobacillus stearothermophilus: 7.4 (assay at) [Airas 1999]; 7.9 (assay at) [Brown 1999]; 7.8 (assay at) [Xin 2000]; 7.7-8 (kinetic assays) [Sharma 2009]
Temperature optimum in Geobacillus stearothermophilus: 30 °C (assay at) [Airas 1999]; 37 °C (assay at) [Brown 1999]; 25 °C (assay at) [Xin 2000]
Temperature range in Geobacillus stearothermophilus: 25 °C (a model is proposed, in which the KMSKS signature sequence is conformationally constrained and unable to participate in catalysis below 25°C) [Sharma 2009]
Thermal stability in Geobacillus stearothermophilus: effects of mutations and of coupling of mutations on thermal parameters and stability, overview [Park 1998]; 68.5 °C (wild-type enzyme shows 50% inactivation after 27 min) [Park 1998]
Crystal structure in Geobacillus stearothermophilus: electron density map, X-ray structure [Bhat 1982]; quarternary structure [Jones 1985]; X-ray diffraction, at 2.7 A resolution, structure analysis of the enzyme-ligand complex, e.g. with specific synthetic inhibitors, molecular modeling [Brown 1999]; T51 mutants of tyrosyl-tRNA synthetase [Brown 2011]
Cloning in Geobacillus stearothermophilus: gene tyrS, overexpression of wild-type and mutant enzymes from phage M13-BY(DELTA1) in Escherichia coli strains RZ1032 and TG2 [Park 1998]; wild-type and mutants into the phagemid pYTS5-WT [Xin 2000]; for expression in Escherichia coli TG2 cells [Sharma 2009]
Purification in Geobacillus stearothermophilus: wild-type and mutant enzymes [Park 1998]; on a Source 15Q-Sepharose anion-exchange column [Sharma 2009]
Application in Geobacillus stearothermophilus: medicine (enzyme inhibitors can be used as antibacterial agents) [Brown 1999]
Reaction and mechanism in Saccharomyces cerevisiae: ATP + L-tyrosine + tRNATyr = AMP + diphosphate + L-tyrosyl-tRNATyr (reaction via reactive aminoacyl-adenylate intermediate, anticodon recognition mode and involved residues Tyr43, Asp177, Tyr170, Gln174 and Gln192, overview, the lack of cross-reactivity between archaeal/eukaryotic and bacterial TyrRS-tRNATyr pairs most probably lies in the different sequence of the last base pair of the acceptor stem, C1-G72 vs G1-C72, of tRNATyr) [Tsunoda 2007]
Natural substrates and products in Saccharomyces cerevisiae: ATP + tyrosine + tRNATyr -> AMP + Tyr-tRNATyr + diphosphate [Fechter 2000]; ATP + L-tyrosine + tRNATyr -> AMP + L-Tyr-tRNATyr + diphosphate [Ohno 2001]; ATP + L-tyrosine + tRNATyr -> AMP + diphosphate + L-tyrosyl-tRNATyr [Tsunoda 2007, Iraha 2010, Storkebaum 2009]
Substrates and products in Saccharomyces cerevisiae: ATP + tyrosine + tRNATyr -> AMP + Tyr-tRNATyr + diphosphate (specificity for amino acids, with regard to the specificity for ATP the hydroxy group of ribose and the amino group in position 6 of the base are essential) [Freist 1988]; AMP + diphosphate -> ATP [Beikirch 1972]; ATP + tyrosine + tRNATyr -> AMP + Tyr-tRNATyr + diphosphate [Beikirch 1972, Faulhammer 1977, Freist 1976]; ATP + L-tyrosine + native yeast tRNATyr -> AMP + diphosphate + L-tyrosyl-tRNATyr [Fechter 2000]; ATP + tyrosine + tRNATyr -> AMP + Tyr-tRNATyr + diphosphate (heterologous tRNATyr from Escherichia coli and Methanococcus jannashii, tyrosylation efficiency of tRNA variants: determinants are base pair C1-G72, discriminator residue A73, and the 3 anticodon bases G34, U35, and A36) [Fechter 2000]; no activity with tRNAAsp and tRNAPhe [Fechter 2000]; ATP + 3-amino-L-tyrosine + tRNATyr -> AMP + 3-amino-L-Tyr-tRNATyr + diphosphate (mutant Y43G, aminoacylation assay) [Ohno 2001]; ATP + 3-azido-L-tyrosine + tRNATyr -> AMP + 3-azido-L-Tyr-tRNATyr + diphosphate (mutant Y43G, aminoacylation assay) [Ohno 2001]; ATP + 3-chloro-L-tyrosine + tRNATyr -> AMP + 3-chloro-L-Tyr-tRNATyr + diphosphate (mutant Y43G, aminoacylation assay) [Ohno 2001]; ATP + 3-iodo-L-tyrosine + tRNATyr -> AMP + 3-iodo-L-Tyr-tRNATyr + diphosphate (mutant Y43G, aminoacylation assay) [Ohno 2001]; ATP + 3-methoxy-L-tyrosine + tRNATyr -> AMP + 3-methoxy-L-Tyr-tRNATyr + diphosphate (mutant Y43G, aminoacylation assay) [Ohno 2001]; ATP + 3-nitro-L-tyrosine + tRNATyr -> AMP + 3-nitro-L-Tyr-tRNATyr + diphosphate (mutant Y43G, aminoacylation assay) [Ohno 2001]; ATP + D-3,4-dihydroxyphenylalanine + tRNATyr -> AMP + D-3,4-dihydroxyphenylalanine-tRNATyr + diphosphate (mutant Y43G, aminoacylation assay) [Ohno 2001]; ATP + D-tyrosine + tRNATyr -> AMP + D-Tyr-tRNATyr + diphosphate (mutant Y43G, aminoacylation assay) [Ohno 2001]; ATP + L-3,4-dihydroxyphenylalanine + tRNATyr -> AMP + L-3,4-dihydroxyphenylalanine-tRNATyr + diphosphate (mutant Y43G, aminoacylation assay) [Ohno 2001]; ATP + L-tyrosine + tRNATyr -> AMP + L-Tyr-tRNATyr + diphosphate (wild-type and mutant Y43G, aminoacylation assay) [Ohno 2001]; ATP + m-fluoro-D,L-tyrosine + tRNATyr -> AMP + m-fluoro-D,L-Tyr-tRNATyr + diphosphate (mutant Y43G, aminoacylation assay) [Ohno 2001]; ATP + N-acetyl-L-tyrosine + tRNATyr -> AMP + N-acetyl-L-Tyr-tRNATyr + diphosphate (wild-type and mutant Y43G, aminoacylation assay) [Ohno 2001]; ATP + N-formyl-L-tyrosine + tRNATyr -> AMP + N-formyl-L-Tyr-tRNATyr + diphosphate (wild-type and mutant Y43G, aminoacylation assay) [Ohno 2001]
Substrates and products in Saccharomyces cerevisiae: ATP + N-o-nitrophenylsulfenyl-L-tyrosine + tRNATyr -> AMP + N-o-nitrophenylsulfenyl-L-Tyr-tRNATyr + diphosphate (wild-type and mutant Y43G, aminoacylation assay) [Ohno 2001]; ATP + O-dansyl-L-tyrosine + tRNATyr -> AMP + O-dansyl-L-Tyr-tRNATyr + diphosphate (wild-type and mutant Y43G, aminoacylation assay) [Ohno 2001]; ATP + O-methyl-L-tyrosine + tRNATyr -> AMP + O-methyl-L-Tyr-tRNATyr + diphosphate (wild-type and mutant Y43G, aminoacylation assay) [Ohno 2001]; ATP + O-phospho-L-tyrosine + tRNATyr -> AMP + O-phospho-L-Tyr-tRNATyr + diphosphate (wild-type and mutant Y43G, aminoacylation assay) [Ohno 2001]; ATP + L-tyrosine + tRNATyr -> AMP + diphosphate + L-tyrosyl-tRNATyr (identitification of determinants in the cognate tRNATyr, the tRNATyr molecule forms an L-shaped structure, the acceptor stem and anticodon loop of the tRNATyr interact with different subunits of the dimeric TyrRS molecule, overview) [Tsunoda 2007]; the lack of cross-reactivity between archaeal/eukaryotic and bacterial TyrRS-tRNATyr pairs most probably lies in the different sequence of the last base pair of the acceptor stem, C1-G72 vs G1-C72, of tRNATyr, the recognition mode of Tyr-AMP is conserved among the TyrRSs from the three kingdoms, overview [Tsunoda 2007]; ATP + 3-azido-L-tyrosine + tRNATyr -> AMP + diphosphate + 3-azido-L-tyrosyl-tRNATyr [Iraha 2010]; ATP + 3-iodo-L-tyrosine + tRNATyr -> AMP + diphosphate + 3-iodo-L-tyrosyl-tRNATyr [Iraha 2010]
Cofactors in Saccharomyces cerevisiae: ATP [Fechter 2000, Ohno 2001, Tsunoda 2007, Iraha 2010, Storkebaum 2009]
Metals and ions in Saccharomyces cerevisiae: K+ (0.15 M activates 12fold) [Beikirch 1972]; Mg2+ (10 mM, can be replaced by Mn2+ with equal efficiency and by Ca2+, Co2+, Sr2+, Ba2+, spermine with reduced efficiency) [Beikirch 1972]; Mg2+ (required) [Ohno 2001]; Mg2+ [Tsunoda 2007]
Inhibitors (-) in Saccharomyces cerevisiae: N-ethylmaleimide [Faulhammer 1977]; PCMB [Faulhammer 1977]; 6-Aminomethyladenosine triphosphate [Freist 1976]; O-(adenosine-5'-O-yl) N-(L-tyrosyl)phosphoramidate (i.e. Tyr-AMPN, a non-hydrolyzable Tyr-AMP analog, binding structure, overview) [Tsunoda 2007]
KM in Saccharomyces cerevisiae: 0.00035 mM for tRNATyr [Kucan 1973]; kinetics, influence of assay conditions, Km for diverse tRNA variants, overview [Fechter 2000]; 0.002 mM for native yeast tRNATyr (pH 7.5, 30°C) [Fechter 2000]; 0.012 mM for L-tyrosine (pH 7.6, 30°C, wild-type enzyme, radioisotopic assay) [Ohno 2001]; 0.014 mM for L-tyrosine (pH 7.6, 30°C, wild-type enzyme, spectrophotometric assay) [Ohno 2001]; 0.46 mM for D-tyrosine (pH 7.6, 30°C, wild-type enzyme) [Ohno 2001]; 0.56 mM for L-3,4-dihydroxyphenylalanine (pH 7.6, 30°C, mutant Y43G) [Ohno 2001]; 0.625 mM for 3-fluoro-D,L-tyrosine (pH 7.6, 30°C, wild-type enzyme) [Ohno 2001]; 1.15 mM for 3-iodo-L-tyrosine (pH 7.6, 30°C, mutant Y43G) [Ohno 2001]; 1.19 mM for L-tyrosine (pH 7.6, 30°C, mutant Y43G) [Ohno 2001]; 1.3 mM for 3-fluoro-D,L-tyrosine (pH 7.6, 30°C, mutant Y43G) [Ohno 2001]; 1.84 mM for L-3,4-dihydroxyphenylalanine (pH 7.6, 30°C, wild-type enzyme) [Ohno 2001]; 2.04 mM for 3-chloro-L-tyrosine (pH 7.6, 30°C, wild-type enzyme) [Ohno 2001]; 2.43 mM for 3-chloro-L-tyrosine (pH 7.6, 30°C, mutant Y43G) [Ohno 2001]; 14 mM for D-tyrosine (pH 7.6, 30°C, mutant Y43G) [Ohno 2001]
kcat in Saccharomyces cerevisiae: 6.08 s-1 for tRNATyr [Kucan 1973]; influence of assay conditions, kcat for diverse tRNA variants, overview [Fechter 2000]; 1.5 s-1 for native yeast tRNATyr (pH 7.5, 30°C) [Fechter 2000]; 0.13 s-1 for 3-chloro-L-tyrosine (pH 7.6, 30°C, wild-type enzyme) [Ohno 2001]; 0.37 s-1 for D-tyrosine (pH 7.6, 30°C, mutant Y43G) [Ohno 2001]; 0.48 s-1 for 3-iodo-L-tyrosine (pH 7.6, 30°C, mutant Y43G) [Ohno 2001]; 0.62 s-1 for 3-fluoro-D,L-tyrosine (pH 7.6, 30°C, mutant Y43G) [Ohno 2001]; 0.67 s-1 for L-3,4-dihydroxyphenylalanine (pH 7.6, 30°C, mutant Y43G) [Ohno 2001]; 0.95 s-1 for L-tyrosine (pH 7.6, 30°C, mutant Y43G) [Ohno 2001]; 1.2 s-1 for D-tyrosine (pH 7.6, 30°C, wild-type enzyme) [Ohno 2001]; 1.46 s-1 for 3-chloro-L-tyrosine (pH 7.6, 30°C, mutant Y43G) [Ohno 2001]; 1.65 s-1 for L-3,4-dihydroxyphenylalanine (pH 7.6, 30°C, wild-type enzyme) [Ohno 2001]; 3.3 s-1 for 3-fluoro-D,L-tyrosine (pH 7.6, 30°C, wild-type enzyme) [Ohno 2001]; 4.4 s-1 for L-tyrosine (pH 7.6, 30°C, wild-type enzyme, radioisotopic assay) [Ohno 2001]; 4.6 s-1 for L-tyrosine (pH 7.6, 30°C, wild-type enzyme, spectrophotometric assay) [Ohno 2001]; 4.96 s-1 for 3-fluoro-D,L-tyrosine (pH 7.6, 30°C, wild-type enzyme) [Ohno 2001]; 6.08 s-1 for L-3,4-dihydroxyphenylalanine (pH 7.6, 30°C, mutant Y43G) [Ohno 2001]; 6.08 s-1 for 3-fluoro-D,L-tyrosine (pH 7.6, 30°C, mutant Y43G) [Ohno 2001]; 6.08 s-1 for 3-chloro-L-tyrosine (pH 7.6, 30°C, mutant Y43G) [Ohno 2001]
Specific activity in Saccharomyces cerevisiae: 1.4 µmol/min/mg [Beikirch 1974]; 2.57 µmol/min/mg [Bhanot 1974]; 8.74 µmol/min/mg [Freist 1988]; 0.002 µmol/min/mg [Faulhammer 1977]
Localisation in Saccharomyces cerevisiae: soluble [Beikirch 1974, Beikirch 1972, Kucan 1973]; cytoplasm [Storkebaum 2009]
Variants in Saccharomyces cerevisiae: construction of diverse tRNA variants of the native tRNATyr from yeast by heterologous in vitro translation, transplantation and point mutations [Fechter 2000]; Y43G (broadened amino acid substrate specificity) [Ohno 2001]; construction of a chemically truncated enzyme comprising residues 1-364, termed SceTyrRS [Tsunoda 2007]; the Escherichia coli TyrRS-tRNATyr pair is functionally replaced by the Saccharomyces cerevisiae tyrosine pair [Iraha 2010]; YARS_153-156delVKQV (dominant-intermediate Charcot-Marie-Tooth neuropathy associated mutation) [Storkebaum 2009]; YARS_E196K (dominant-intermediate Charcot-Marie-Tooth neuropathy associated mutation) [Storkebaum 2009]; YARS_G41R (dominant-intermediate Charcot-Marie-Tooth neuropathy associated mutation) [Storkebaum 2009]
Subunits in Saccharomyces cerevisiae: monomer (1 * 40000, SDS-PAGE) [Beikirch 1972, Faulhammer 1977]; structural comparison of TyrRS of different origin, overview [Tsunoda 2007]
Molecular weight in Saccharomyces cerevisiae: 40000 Da (1 * 40000, SDS-PAGE) [Beikirch 1972, Faulhammer 1977]; 43000-46500 Da (sedimentation equilibrium centrifugation) [Beikirch 1972]; 38800-40300 Da (sedimentation equilibrium centrifugation) [Faulhammer 1977]
pH optimum in Saccharomyces cerevisiae: 7.6-8.2 [Beikirch 1972]; 7.6 (assay at) [Ohno 2001]
Temperature optimum in Saccharomyces cerevisiae: 29-45 °C [Beikirch 1972]; 30 °C (assay at) [Ohno 2001]
Crystal structure in Saccharomyces cerevisiae: crystal structure at 2.3 A resolution [Brick 1988]; purified recombinant modified enzyme, SceTyrRS comprising residues 1-364, as ternary complex with cognate tRNATyr and Tyr-AMP analog O-(adenosine-5'-O-yl) N-(L-tyrosyl)phosphoramidate, i.e. Tyr-AMPN, hanging-drop vapor diffusion method, mixing of equal volumes of protein solution containing ca. 0.2 mM SceTyrRS, 5 mM Tyr-AMPN, ca. 0.2 mM tRNATyr, 40 mM KCl in 20 mM Tris buffer at pH 7.5, with reservoir solution containing 25% v/v PEG 400 and 100 mM CaCl2 in 100 mM Tris buffer at pH 7.5, X-ray diffraction structure determination and analysis at 2.4 A resolution [Tsunoda 2007]
Cloning in Saccharomyces cerevisiae: overexpression of His-tagged wild-type and mutant Y43G enzyme in Escherichia coli BL21(DE3) [Ohno 2001]; expression of truncated enzyme SceTyrRS comprising residues 1-364 [Tsunoda 2007]; into the vectors pACYC184 and pAp102 [Iraha 2010]; into the single copy plasmid YCplac111 [Storkebaum 2009]
Purification in Saccharomyces cerevisiae: recombinant His-tagged wild-type and mutant Y43G enzyme from Escherichia coli Y43G [Ohno 2001]; recombinant truncated enzyme SceTyrRS comprising residues 1-364 [Tsunoda 2007]
Application in Saccharomyces cerevisiae: biotechnology (use of mutant Y43G for specialized protein synthesis as a carrier for additional amino acids and derivatives for use in e.g. crystal structure determination by X-ray diffraction) [Ohno 2001]; biotechnology (the present engineering allows Escherichia coli TyrRS variants for non-natural amino acids to be developed in Escherichia coli, for use in both eukaryotic and bacterial cells for genetic code expansion) [Iraha 2010]
Natural substrates and products in Methanocaldococcus jannaschii: ATP + L-tyrosine + tRNATyr -> AMP + L-Tyr-tRNATyr + diphosphate [Zhang 2002]; ATP + 3-(2-naphthyl)alanine + tRNATyr -> AMP + diphosphate + 3-(2-naphthyl)alanyl-tRNATyr (activity of a natural mutant enzyme, NpAla TyrRS activity) [Turner 2006]; ATP + 4-acetylphenylalanine + tRNATyr -> AMP + diphosphate + 4-acetylphenylalanyl-tRNATyr (activity of a natural mutant enzyme) [Turner 2006]; ATP + 4-bromophenylalanine + tRNATyr -> AMP + diphosphate + 4-bromophenylalanyl-tRNATyr (activity of a natural mutant enzyme, p-BrPhe TyrRS activity) [Turner 2006]; ATP + L-tyrosine + tRNATyr -> AMP + diphosphate + L-tyrosyl-tRNATyr (wild-type activity) [Turner 2006]; ATP + L-tyrosine + tRNATyr -> AMP + diphosphate + L-tyrosyl-tRNATyr [Sun 2010, Melancon 2009, Kamijo 2009, Iraha 2010, Kobayashi 2003, Druart 2017]
Substrates and products in Methanocaldococcus jannaschii: ATP + O-methyl-L-tyrosine + tRNATyr -> AMP + O-methyl-L-Tyr-tRNATyr + diphosphate [Zhang 2002]; ATP + 3-(2-naphthyl)alanine + tRNATyr -> AMP + diphosphate + 3-(2-naphthyl)alanyl-tRNATyr (activity of a natural mutant enzyme, NpAla TyrRS activity, altered specificity is due to both side-chain and backbone rearrangements within the active site that modify hydrogen bonds and packing interactions with substrate, as well as disrupt the alpha8-helix, which spans the WT active site) [Turner 2006]; ATP + 4-acetylphenylalanine + tRNATyr -> AMP + diphosphate + 4-acetylphenylalanyl-tRNATyr (activity of a natural mutant enzyme, altered specificity is due to both side-chain and backbone rearrangements within the active site that modify hydrogen bonds and packing interactions with substrate, as well as disrupt the alpha8-helix, which spans the WT active site) [Turner 2006]; ATP + 4-bromophenylalanine + tRNATyr -> AMP + diphosphate + 4-bromophenylalanyl-tRNATyr (activity of a natural mutant enzyme, p-BrPhe TyrRS activity, altered specificity is due to both side-chain and backbone rearrangements within the active site that modify hydrogen bonds and packing interactions with substrate, as well as disrupt the alpha8-helix, which spans the WT active site) [Turner 2006]; high degree of structural plasticity that is observed in these aminoacyl-tRNA synthetases, overview [Turner 2006]; ATP + p-acetyl-L-phenylalanine + tRNATyr -> AMP + diphosphate + p-acetyl-L-phenylalanyl-tRNATyr (aminoacyl-tRNA synthetases are designed through a combination of homology modeling, molecular docking and binding affinity computation with the purpose of incorporating pACPhe into proteins in Escherichia coli) [Sun 2010]; ATP + p-iodophenylalanine + tRNATyr -> AMP + diphosphate + p-iodophenylalanyl-tRNATyr (a variant of the Methanococcus jannaschii tyrosyl synthetase that selectively incorporates para-iodophenylalanine in response to an amber stop codon is identified) [Melancon 2009]; ATP + 3-azido-L-tyrosine + tRNATyr -> AMP + diphosphate + 3-azido-L-tyrosyl-tRNATyr [Iraha 2010]; ATP + 3-iodo-L-tyrosine + tRNATyr -> AMP + diphosphate + 3-iodo-L-tyrosyl-tRNATyr [Iraha 2010]; ATP + L-tyrosine + tRNATyr(G34C) -> AMP + diphosphate + L-tyrosyl-tRNATyr(G34C) (the enzyme strictly recognizes the C1-G72 base pair, whereas the enzyme from Thermus thermophilus recognizes the G1-C72 in a different manner using different residues) [Kobayashi 2003]; ATP + L-tyrosine + tRNATyr(wild-type) -> AMP + diphosphate + L-tyrosyl-tRNATyr(wild-type) (the enzyme strictly recognizes the C1-G72 base pair, whereas the enzyme from Thermus thermophilus recognizes the G1-C72 in a different manner using different residues) [Kobayashi 2003]
Substrates and products in Methanocaldococcus jannaschii: enzyme TyrRS has a detectable, natural, tRNA-acylation activity for the D-tyrosine stereoisomer, being capable of charging D-Tyr onto tRNATyr to form D-Tyr-tRNA instead of the usual L-Tyr-tRNA [Druart 2017]
Cofactors in Methanocaldococcus jannaschii: ATP [Turner 2006, Sun 2010, Melancon 2009, Kamijo 2009, Iraha 2010, Druart 2017]
Metals and ions in Methanocaldococcus jannaschii: Mg2+ [Turner 2006]; Mg2+ (required) [Druart 2017]
KM in Methanocaldococcus jannaschii: 0.0015 mM for L-tyrosine (mutant TyrRS, KMGCA) [Kamijo 2009]; 0.0043 mM for L-tyrosine (mutant TyrRS, RMSSS) [Kamijo 2009]; 0.0043 mM for L-tyrosine (wild-type TyrRS, KMSSS) [Kamijo 2009]; 0.0044 mM for L-tyrosine (mutant TyrRS, AMSSS) [Kamijo 2009]; 0.00035 mM for tRNATyr(wild-type) (37°C, pH 7.5, wild-type enzyme) [Kobayashi 2003]; 0.00068 mM for tRNATyr(G34C) (37°C, pH 7.5, mutant enzyme D268R) [Kobayashi 2003]; 0.0014 mM for tRNATyr(wild-type) (37°C, pH 7.5, mutant enzyme D268R) [Kobayashi 2003]; 0.039 mM for tRNATyr(G34C) (37°C, pH 7.5, wild-type enzyme) [Kobayashi 2003]
kcat in Methanocaldococcus jannaschii: 0.01 s-1 for L-tyrosine (mutant TyrRS, RMSSS) [Kamijo 2009]; 0.012 s-1 for L-tyrosine (mutant TyrRS, AMSSS) [Kamijo 2009]; 0.025 s-1 for L-tyrosine (mutant TyrRS, KMGCA) [Kamijo 2009]; 0.53 s-1 for L-tyrosine (wild-type TyrRS, KMSSS) [Kamijo 2009]; 0.07 s-1 for tRNATyr(G34C) (37°C, pH 7.5, wild-type enzyme) [Kobayashi 2003]; 0.079 s-1 for tRNATyr(G34C) (37°C, pH 7.5, mutant enzyme D268R) [Kobayashi 2003]; 0.12 s-1 for tRNATyr(wild-type) (37°C, pH 7.5, mutant enzyme D268R) [Kobayashi 2003]; 0.19 s-1 for tRNATyr(wild-type) (37°C, pH 7.5, wild-type enzyme) [Kobayashi 2003]
Function in Methanocaldococcus jannaschii: evolution (the enzyme belongs to the class I aminoacyl-tRNA synthetase family) [Druart 2017]; molecular dynamics modeling of substrates L- and D-Tyr into the active site of wild-type enzyme and mutants D81R and E36Q using the PDB ID 1J1U X-ray structure, superimposed based on their protein/tRNA environment, enzyme molecular dynamics simulation amd modeling, structure-function analysis, detailed overview [Druart 2017]
Variants in Methanocaldococcus jannaschii: computational design of possible mutants with altered substrate specificity by prediction of the binding structure and calculation of binding energies of mutants to amino acids, overview [Zhang 2002]; Y32Q/D158A (site-directed mutagenesis, enzyme mutant discriminates between L-tyrosine and O-methyl-L-tyrosine, with a high activity only with the latter) [Zhang 2002]; structural comparison of wild-type enzyme and naturally occuring mutant variant p-BrPhe TyrRSs, the latter shows an altered substrate specificity charging 4-bromophenylalanine, 3-(2-naphthyl)alanine, or 4-acetylphenylalanine, overview [Turner 2006]; 60 aminoacyl-tRNA synthetases are modeled using the conformation of Methanococcus jannaschii tRNATyr/tyrosyl-tRNA synthetase as template [Sun 2010]; AMSSS (TyrRS mutant, a library of more than 200 mutants substituting the ATP binding motif KMSSS is built) [Kamijo 2009]; KMGCA (TyrRS mutant, a library of more than 200 mutants substituting the ATP binding motif KMSSS is built) [Kamijo 2009]; RMSSS (TyrRS mutant, a library of more than 200 mutants substituting the ATP binding motif KMSSS is built) [Kamijo 2009]; the Escherichia coli TyrRS-tRNATyr pair is functionally replaced by the Methanocaldococcus jannaschii tyrosine pair [Iraha 2010]; development of a one-plasmid expression system encoding an inducible modified tyrosyl-tRNA synthetase, the orthogonal cognate suppressor tRNA, and eGFPUAG in an individually regulatable fashion, overview. Assessment of the system for the incorporation of a non-natural amino acid yielding a fluorescent readout. Mutant library construction by random mutagenesis, and selection for O-methyl-L-tyrosine-specific mutant variants [Kuhn 2010]; Y32Q/D158A/L162P/D286R (The engineered enzyme is improved with specificity for O-methyl-L-tyrosine and 10fold improved incorporation. The optimized synthetase is used for the preparative expression of a modified uvGFP carrying MeTyr at position 66 as part of its fluorophore. This biosynthetic protein shows quantitative incorporation of the non-natural amino acid, The Asp286Arg mutation serves for improved recognition of the CUA anticodon) [Kuhn 2010]; D286R (the mutant enzyme aminoacylates the amber suppressor tRNA, as well as the wild-type tRNATyr, whereas the wild-type enzyme aminoacylates the amber suppresssor tRNA about 300fold less efficientyl than the wild-type tRNATyr. The mutant recognizes the amber suppressor tRNA 65fold better than the wild-type enzyme. The activity if the mutant and amber suppressor tRNA pair is as high as 22% that of the wild-type pair. The mutation mainly decreases the KM for tRNA. The kcat is not affected as much) [Kobayashi 2003]
Variants in Methanocaldococcus jannaschii: D81R (site-diretced mutagenesis, the mutant shows reduced stereospecificity for L-Tyr compared to wild-type) [Druart 2017]; E36Q (site-diretced mutagenesis, the mutant shows increased, but not inverted, stereospecificity for L-Tyr compared to wild-type) [Druart 2017]
pH optimum in Methanocaldococcus jannaschii: 7.5 (tyrosylation assay) [Kamijo 2009]; 7.5 (assay at) [Kobayashi 2003]
Temperature optimum in Methanocaldococcus jannaschii: 37 °C (tyrosylation assay) [Kamijo 2009]; 37 °C (assay at) [Kobayashi 2003]
Crystal structure in Methanocaldococcus jannaschii: sitting-drop vapor-diffusion method. Space group P2(1)2(1)2(1) with two molecules per asymmetric unit, with unit cell dimensions a = 45.12 A, b = 185.29 A, and c = 95.48 A. Crystal structures for the apo wild-type and O-methyl-L-tyrosine-specific mutant enzyme are determined at 2.66 A and 3.0 A [Zhang 2005]; purified recombinant C-terminally His6-tagged tyrosyl aminoacyl-tRNA synthetase, sitting-drop vapor diffusion technique, 15 mg/ml protein in 20 mM Tris, pH 8.5, 50 mM NaCl, 10 mM 2-mercaptoethanol, crystals are grown either in the presence of 2 mM 4-bromophenylalanine or 3-(2-naphthyl)alanine at 20°C or 4°C, against a mother liquor composed of 16-20% PEG 300, 3-5% PEG 8000, 100 mM Tris, pH 8.8-pH 8.2, and 10% glycerol by mixing of equla volumes, X-ray diffraction structure determination and analysis at 1.9 A resolution [Turner 2006]; structure of the TyrRS-tRNA(Tyr)-L-tyrosine complex, solved at a resolution of 1.95 A [Kobayashi 2003]
Cloning in Methanocaldococcus jannaschii: DNA and amino acid sequence determination and analysis of two enzymes types, expression of tyrosyl aminoacyl-tRNA synthetase as C-terminally His6-tagged enzyme in Escherichia coli [Turner 2006]; expressed in Escherichia coli [Goerke 2008]; a library of more than 200 mutants substituting the ATP binding motif KMSSS, Lys204-Met205-Ser206-Ser207-Ser208, is built, mutants and wild-type of MjYRS are cloned into the vector pET41a+ [Kamijo 2009]; into the vectors pACYC184 and pAp102 [Iraha 2010]
Purification in Methanocaldococcus jannaschii: recombinant C-terminally His6-tagged tyrosyl aminoacyl-tRNA synthetase from Escherichia coli by nickel affinity and ion exchange chromatography to homogeneity [Turner 2006]; by chromatography on Ni-nitrilotriacetic acid agarose [Kamijo 2009]

Enzyme: EC 6.1.1.1: tyrosine-tRNA ligase.
Names used in Geobacillus stearothermophilus: Tyrosyl-tRNA synthetase [Airas 1999, Park 1998, Austin 2002b, Xin 2000, Sharma 2009, Brown 2011]; TyrRS [Airas 1999, Park 1998, Austin 2002b, Sharma 2009]; tyrosyl tRNA synthetase [Brown 1999]; YTS [Brown 2011]
Protein in Saccharomyces cerevisiae: studied in [Beikirch 1974, Bhanot 1974, Brick 1988, Freist 1988, Beikirch 1972, Kucan 1973, Faulhammer 1977, Freist 1976, Fechter 2000, Ohno 2001, Iraha 2010, Storkebaum 2009]; TYS1 (P36421) [Tsunoda 2007]
Names used in Saccharomyces cerevisiae: Tyrosyl-tRNA synthetase [Fechter 2000, Tsunoda 2007, Iraha 2010, Storkebaum 2009]; TyrRS [Fechter 2000, Ohno 2001, Tsunoda 2007, Iraha 2010, Storkebaum 2009]; Tyrosine tRNA synthetase [Ohno 2001]; TYS1 [Storkebaum 2009]
Protein in Methanocaldococcus jannaschii: tyrS (Q57834) [Zhang 2002, Zhang 2005, Turner 2006, Sun 2010, Kobayashi 2003]; studied in [Goerke 2008, Park 2008, Melancon 2009, Kamijo 2009, Iraha 2010, Kuhn 2010]; tyrS (Q57834) (i.e. Methanocaldococcus jannaschii) [Druart 2017]

References:
[Bhat 1982] Bhat, T.N.; Blow, D.M.; Brick, P. Tyrosyl-tRNA synthetase forms a mononucleotide-binding old (1982), J. Mol. Biol., 158, 699-709.
[Jones 1985] Jones, D.H.; McMillan, A.J.; Fersht, A.R. Reversible dissociation of dimeric tyrosyl-tRNA synthetase by mutagenesis at the subunit interface (1985), Biochemistry, 24, 5852-5857.
[Ward 1988a] Ward, W.H.J.; Fersht, A.R. Asymmetry of tyrosyl-tRNA synthetase in solution (1988), Biochemistry, 27, 1041-1049.
[Ward 1988b] Ward, W.H.J.; Fersht, A.R. Tyrosyl-tRNA synthetase acts as an asymetric dimer in charging tRNA. A rationale for half-of-the-sites activity (1988), Biochemistry, 27, 5525-5530.
[Beikirch 1974] Beikirch, H.; v.d.Haar, F.; Cramer, F. Tyrosyl-tRNA synthetase (1974), Methods Enzymol., 34B, 503-506.
[Bhanot 1974] Bhanot, O.S.; Kucan, Z.; Aoyagi, S.; Lee, F.C.; Chambers, R.W. Purification of tyrosine:tRNA ligase, valine:tRNA ligase, alanine:tRNA ligase, and isoleucine:tRNA ligase from Saccharomyces cerevisiae alphaS288C (1974), Methods Enzymol., 29E, 547-576.
[Wells 1991] Wells, T.N.C.; Knill-Jones, J.W.; Gray, T.E.; Fersht, A.R. Kinetic and thermodynamic properties of wild-type and engineered mutants of tyrosyl-tRNA synthetase analyzed by pyrophosphate exchange kinetics (1991), Biochemistry, 30, 5151-5156.
[Fothergill 1991] Fothergill, M.D.; Fersht, A.R. Correlations between kinetics and X-ray analyses of engineered enzymes - crystal structures of mutants Cys-->Gly35 and Tyr-->Phe34 of tyrosyl-tRNA synthetase (1991), Biochemistry, 30, 5157-5164.
[Brick 1988] Brick, P.; Bhat, T.N.; Blow, D.M. Structure of tyrosyl-tRNA synthetase refined at 2.3 A resolution (1988), J. Mol. Biol., 208, 83-98.
[Freist 1988] Freist, W.; Sternbach, H. Tyrosyl-tRNA synthetase from bakerªs yeast. Order of substrate addition, discrimination of 20 amino acids in aminoacylation of tRNATyr-C-C-A and tRNATyr-C-C-A(3'NH2) (1988), Eur. J. Biochem., 177, 425-433.
[De Prat 1993] De Prat, G.; Duckworth, H.W.; Fersht, A.R. Modification of amino acid specificity of tyrosyl-tRNA synthetase by protein engineering (1993), FEBS Lett., 318, 167-171.
[Beikirch 1972] Beikirch, H.; Haar, F.; Cramer, F. Tyrosyl-tRNA synthetase from baker's yeast (1972), Eur. J. Biochem., 26, 182-190.
[Kucan 1973] Kucan, Z.; Chambers, R.W. Purification of tyrosine: tRNA ligase from Saccharomyces cerevisiae (1973), J. Biochem., 73, 811-819.
[Koch 1974] Koch, G.L.E. Tyrosyl transfer ribonucleic acid synthetase from Bacillus stearothermophilus. Preparation and properties of the crystallizable enzyme (1974), Biochemistry, 13, 2307-2312.
[Faulhammer 1977] Faulhammer, G.H.; Cramer, F. Tyrosyl-tRNA synthetase from baker's yeast. Rapid isolation by affinity elution, molecular weight of the enzyme and determination of essential sulfhydryl groups (1977), Eur. J. Biochem., 75, 561-570.
[Freist 1976] Freist, W.; von der Haar, F.; Faulhammer, H.; Cramer, F. Valyl-tRNA, isoleucyl-tRNA and tyrosyl-tRNA synthetase from baker's yeast. Substrate specificity with regard to ATP analogs and mechanism of the aminoacylation reaction (1976), Eur. J. Biochem., 66, 493-497.
[Fechter 2000] Fechter, P.; Rudinger-Thirion, J.; Theobald-Dietrich, A.; Giege, R. Identity of tRNA for yeast tyrosyl-tRNA synthetase: tyrosylation is more sensitive to identity nucleotides than to structural features (2000), Biochemistry, 39, 1725-1733.
[Airas 1999] Airas, R.K. Chloride affects the interaction between tyrosyl-tRNA synthetase and tRNA (1999), Biochim. Biophys. Acta, 1472, 51-61.
[Brown 1999] Brown, P.; Richardson, C.M.; Mensah, L.M.; O'Hanlon, P.J.; Osborne, N.F.; Pope, A.J.; Walker, G. Molecular recognition of tyrosinyl adenylate analogues by prokaryotic tyrosyl tRNA synthetases (1999), Bioorg. Med. Chem., 7, 2473-2485.
[Ohno 2001] Ohno, S.; Yokogawa, T.; Nishikawa, K. Changing the amino acid specificity of yeast tyrosyl-tRNA synthetase by genetic engineering (2001), J. Biochem., 130, 417-423.
[Park 1998] Park, Y.C.; Bedouelle, H. Dimeric tyrosyl-tRNA synthetase from Bacillus stearothermophilus unfolds through a monomeric intermediate. A quantitative analysis under equilibrium conditions (1998), J. Biol. Chem., 273, 18052-18059.
[Austin 2002b] Austin, J.; First, E.A. Comparison of the catalytic roles played by the KMSKS motif in the human and Bacillus stearothermophilus trosyl-tRNA synthetases (2002), J. Biol. Chem., 277, 28394-28399.
[Xin 2000] Xin, Y.; Li, W.; First, E.A. Stabilization of the transition state for the transfer of tyrosine to tRNATyr by tyrosyl-tRNA synthetase (2000), J. Mol. Biol., 303, 299-310.
[Zhang 2002] Zhang, D.; Vaidehi, N.; Goddard, W.A.3rd.; Danzer, J.F.; Debe, D. Structure-based design of mutant Methanococcus jannaschii tyrosyl-tRNA synthetase for incorporation of O-methyl-L-tyrosine (2002), Proc. Natl. Acad. Sci. USA, 99, 6579-6584.
[Zhang 2005] Zhang, Y.; Wang, L.; Schultz, P.G.; Wilson, I.A. Crystal structures of apo wild-type M. jannaschii tyrosyl-tRNA synthetase (TyrRS) and an engineered TyrRS specific for O-methyl-L-tyrosine (2005), Protein Sci., 14, 1340-1349.
[Tsunoda 2007] Tsunoda, M.; Kusakabe, Y.; Tanaka, N.; Ohno, S.; Nakamura, M.; Senda, T.; Moriguchi, T.; Asai, N.; Sekine, M.; Yokogawa, T.; Nishikawa, K.; Nakamura, K.T. Structural basis for recognition of cognate tRNA by tyrosyl-tRNA synthetase from three kingdoms (2007), Nucleic Acids Res., 35, 4289-4300.
[Turner 2006] Turner, J.M.; Graziano, J.; Spraggon, G.; Schultz, P.G. Structural plasticity of an aminoacyl-tRNA synthetase active site (2006), Proc. Natl. Acad. Sci. USA, 103, 6483-6488.
[Goerke 2008] Goerke, A.R.; Swartz, J.R. High-level cell-free synthesis yields of proteins containing site-specific non-natural amino acids (2008), Biotechnol. Bioeng., 102, 400-416.
[Park 2008] Park, H.; Davidson, E.; King, M.P. Overexpressed mitochondrial leucyl-tRNA synthetase suppresses the A3243G mutation in the mitochondrial tRNA(Leu(UUR)) gene (2008), RNA, 14, 2407-2416.
[Sun 2010] Sun, R.; Zheng, H.; Fang, Z.; Yao, W. Rational design of aminoacyl-tRNA synthetase specific for p-acetyl-L-phenylalanine (2010), Biochem. Biophys. Res. Commun., 391, 709-715.
[Melancon 2009] Melancon, C.E.; Schultz, P.G. One plasmid selection system for the rapid evolution of aminoacyl-tRNA synthetases (2009), Bioorg. Med. Chem. Lett., 19, 3845-3847.
[Kamijo 2009] Kamijo, S.; Fujii, A.; Onodera, K.; Wakabayashi, K. Analyses of conditions for KMSSS loop in tyrosyl-tRNA synthetase by building a mutant library (2009), J. Biochem., 146, 241-250.
[Sharma 2009] Sharma, G.; First, E. Thermodynamic analysis reveals a temperature-dependent change in the catalytic mechanism of Bacillus stearothermophilus tyrosyl-tRNA synthetase (2009), J. Biol. Chem., 284, 4179-4190.
[Iraha 2010] Iraha, F.; Oki, K.; Kobayashi, T.; Ohno, S.; Yokogawa, T.; Nishikawa, K.; Yokoyama, S.; Sakamoto, K. Functional replacement of the endogenous tyrosyl-tRNA synthetase-tRNATyr pair by the archaeal tyrosine pair in Escherichia coli for genetic code expansion (2010), Nucleic Acids Res., 38, 3682-3691.
[Storkebaum 2009] Storkebaum, E.; Leitao-Goncalves, R.; Godenschwege, T.; Nangle, L.; Mejia, M.; Bosmans, I.; Ooms, T.; Jacobs, A.; Van Dijck, P.; Yang, X.L.; Schimmel, P.; Norga, K.; Timmerman, V.; Callaerts, P.; Jordanova, A. Dominant mutations in the tyrosyl-tRNA synthetase gene recapitulate in Drosophila features of human Charcot-Marie-Tooth neuropathy (2009), Proc. Natl. Acad. Sci. USA, 106, 11782-11787.
[Kuhn 2010] Kuhn, S.M.; Rubini, M.; Fuhrmann, M.; Theobald, I.; Skerra, A. Engineering of an orthogonal aminoacyl-tRNA synthetase for efficient incorporation of the non-natural amino acid O-methyl-L-tyrosine using fluorescence-based bacterial cell sorting (2010), J. Mol. Biol., 404, 70-87.
[Kobayashi 2003] Kobayashi, T.; Nureki, O.; Ishitani, R.; Yaremchuk, A.; Tukalo, M.; Cusack, S.;, Sakamoto K, Yokoyama S. Structural basis for orthogonal tRNA specificities of tyrosyl-tRNA synthetases for genetic code expansion (2003), Nat. Struct. Biol., 10, 425-432.
[Brown 2011] Brown, K. A brief perspective of the determination of crystal structures of site-directed mutants of tyrosyl-tRNA synthetase (2011), Protein Eng., 24, 229-231.
[Druart 2017] Druart, K.; Guennec, M.L.; Palmai, Z.; Simonson, T. Probing the stereospecificity of tyrosyl- and glutaminyl-tRNA synthetase with molecular dynamics (2017), J. Mol. Graph. Model., 71, 192-199 .